One subsystem of Ankrah2021 - Genome scale metabolic model of Drosophila gut microbe Acetobacter fabarum (BioModels MODEL2002040002), a genome-scale metabolic model of Acetobacter fabarum: 22 reactions and 19 genes.

1. Guanine phosphoribosyltransferase, EC 2.4.2.8
   Guanine + 5-Phospho-alpha-D-ribose 1-diphosphate => GMP + Diphosphate  (cytoplasm)
   Genes: HK20_11840

2. Deoxyadenylate kinase, EC 2.7.4.3, 2.7.4.13, 2.7.4.11
   ATP + dAMP <=> ADP + dADP  (cytoplasm)
   Genes: HK20_08515

3. Nucleoside diphosphate kinase  ATPIDP, EC 2.7.4.6
   ATP + IDP <=> ADP + ITP  (cytoplasm)
   Genes: HK20_12665

4. Nucleoside triphosphate tripolyhydrolase, EC 3.1.5.1
   dGTP + H2O => Deoxyguanosine + Inorganic triphosphate  (cytoplasm)
   Genes: HK20_05135

5. GTP diphosphokinase, EC 2.7.6.5
   ATP + GTP => AMP + Guanosine 3-diphosphate 5-triphosphate + H+  (cytoplasm)
   Genes: HK20_09730

6. Guanosine 3'-diphosphate 5'-triphosphate 3'-diphosphatase, EC 3.1.7.2
   Guanosine 3-diphosphate 5-triphosphate + H2O => GTP + Diphosphate  (cytoplasm)
   Genes: HK20_09730

7. Guanosine-5'-triphosphate,3'-diphosphate diphosphatase, EC 3.6.1.11, 3.6.1.40
   Guanosine 3-diphosphate 5-triphosphate + H2O => H+ + Phosphate + Guanosine 3',5'-bis(diphosphate)  (cytoplasm)
   Genes: fig|1670660.4.peg.2131

8. Guanosine-3',5'-bis(diphosphate) 3'-diphosphatase, EC 3.1.7.2
   H2O + Guanosine 3',5'-bis(diphosphate) => GDP + Diphosphate  (cytoplasm)
   Genes: HK20_09730

9. GDP diphosphokinase, EC 2.7.6.5
   ATP + GDP => AMP + H+ + Guanosine 3',5'-bis(diphosphate)  (cytoplasm)
   Genes: HK20_09730

10. ADPribose diphosphatase, EC 3.6.1.13
   ADPribose + H2O => AMP + 2 H+ + alpha-D-Ribose 5-phosphate  (cytoplasm)
   Genes: HK20_03510

11. Ap4A hydrolase, EC 3.6.1.41
   P1,P4-Bis(5'-adenosyl) tetraphosphate + H2O => 2 ADP + 2 H+  (cytoplasm)
   Genes: HK20_04505

12. Guanine deaminase, EC 3.5.4.3
   Guanine + H2O + H+ => Ammonium + Xanthine  (cytoplasm)
   Genes: HK20_04835 or HK20_04975

13. Xanthine phosphoribosyltransferase, EC 2.4.2.22
   5-Phospho-alpha-D-ribose 1-diphosphate + Xanthine => Diphosphate + Xanthosine 5-phosphate  (cytoplasm)
   Genes: HK20_11840

14. Xanthine dehydrogenase, EC 1.17.1.4
   H2O + NAD+ + Xanthine => H+ + NADH + Urate  (cytoplasm)
   Genes: HK20_04875

15. Urate oxidase, EC 1.7.3.3
   H2O + O2 + Urate => 5-Hydroxyisourate + Hydrogen peroxide + H+  (cytoplasm)
   Genes: HK20_04850

16. Hydroxyisourate hydrolase, EC 3.5.2.17
   5-Hydroxyisourate + H2O => 5-Hydroxy-2-oxo-4-ureido-2,5-dihydro-1H-imidazole-5-carboxylate  (cytoplasm)
   Genes: HK20_04860

17. Allantoin synthetase, EC 4.1.1.97
   5-Hydroxy-2-oxo-4-ureido-2,5-dihydro-1H-imidazole-5-carboxylate + H+ => Allantoin + CO2  (cytoplasm)
   Genes: HK20_04855

18. Sulfate adenyltransferase, EC 2.7.7.4, 2.7.1.25
   ATP + GTP + H2O + Sulfate => Adenosine 5'-phosphosulfate + GDP + Phosphate + Diphosphate  (cytoplasm)
   Genes: HK20_01295 and HK20_01290

19. Adenosine kinase, EC 2.7.1.20, 2.7.1.74
   Adenosine + ATP => ADP + AMP + H+  (cytoplasm)
   Genes: HK20_10585

20. Adenylate cyclase, EC 4.6.1.1
   ATP => cAMP + Diphosphate  (cytoplasm)
   Genes: HK20_10645

21. Adenine deaminase, EC 3.5.4.2
   Adenine + H2O + H+ => Hypoxanthine + Ammonium  (cytoplasm)
   Genes: HK20_00215

22. Hypoxanthine dehydrogenase, EC 1.17.1.4
   H2O + Hypoxanthine + NAD+ => H+ + NADH + Xanthine  (cytoplasm)
   Genes: HK20_04875

Genes: HK20_11840, HK20_08515, HK20_12665, HK20_05135, HK20_09730, HK20_03510, HK20_04505, HK20_04835, HK20_04975, HK20_01295, HK20_01290, HK20_10585, HK20_10645, HK20_04875, HK20_04850, HK20_04860, HK20_04855, fig|1670660.4.peg.2131, HK20_00215

Subsystem: Purine metabolism